Diphosphomevalonate decarboxylase (gene MVD, UniProt Q0P570, BMDBP00101)

Organism: Bos taurus
Type: enzyme
EC: 4.1.1.33
General function: Lipid transport and metabolism
Specific function: Performs the first committed step in the biosynthesis of isoprenes

Reactions
Adenosine triphosphate + 5-Diphosphomevalonic acid => ADP + Hydrogen phosphate + Isopentenyl pyrophosphate + Carbon dioxide

Associated metabolites
5-Diphosphomevalonic acid; ADP; Isopentenyl pyrophosphate; Phosphate

Pathways
Cholesterol biosynthesis; Steroid Biosynthesis (SMP0087233)